LeuO regulon
Escherichia coli str. K-12 substr. MG1655, RegPrecise 3

Effector: Guanosine 3',5'-bis(diphosphate)
Regulator family: LysR
Regulator locus tag: b0076
Regulog: LeuO - Enterobacteriales
Regulator type: Transcription factor
Regulation mode: activator
Size: 9 genes in 3 operons
Method: comparative genomics reconstruction; positions are relative to the first gene's start codon

Regulated operons:
- casA-casB-casC-casD-casE-ygbT-ygbF. Sites: ATTCACAGTATGAAT at -298 (score 4.3); ATTCATGGTAATTAT at -268 (score 4.9). Genes: casA (b2760): CRISPR-associated protein CasA; casB (b2759): CRISPR-associated protein CasB; casC (b2758): CRISPR-associated protein CasC; casD (b2757): CRISPR-associated protein CasD; casE (b2756): CRISPR-associated protein CasE; ygbT (b2755): CRISPR-associated protein; ygbF (b2754): CRISPR-associated protein.
- leuO. Sites: ATTAATGTTAAGAAT at -325 (score 4.1); ATTCGCGGTAGTTAT at -243 (score 4.9). Genes: leuO (b0076): Dual transcriptional regulator LeuO, LysR family.
- rhsD. Sites: ATTGCTGATATTAAT at -323 (score 4.2); ATTGATTTTAAATAT at -291 (score 4.4). Genes: rhsD (b0497): component of rhs element.
